Reaction: 2,4,6-triaminotoluene (MNXM4267) = 2,4,6-trihydroxytoluene (MNXM6677)
Not balanced or not checked.
Compounds:
- 2,4,6-triaminotoluene (MNXM4267; chebi:19332), C7H11N3, charge 0, SMILES CC1=C(N)C=C(N)C=C1N
- 2,4,6-trihydroxytoluene (MNXM6677; chebi:19336), C7H8O3, charge 0, SMILES CC1=C(O)C=C(O)C=C1O

The same reaction in each source database:
- KEGG: 2,4,6-Triaminotoluene <=> 2,4,6-Trihydroxytoluene
- ModelSEED: 2,4,6-Triaminotoluene = 2-Methylphloroglucinol

Names: R08040

Source identifiers: KEGG R08040, ModelSEED rxn07830
MetaNetX MNXR111621
